# The Chiral E-Tiling DNA NanoTube (CET-DNA-NT) Family (TC 1.D.236)

Transporter Classification Database family. Class 1: Channels/Pores; subclass 1.D: Non-Ribosomally Synthesized Channels.

The Chiral E-Tiling DNA NanoTube (CET-DNA-NT) Family Structural descriptions of chiral E-tiling DNA nanotubes with the chiral indices (n,m) and handedness defined by microscopic imaging have been presented (Feng and Xiao 2023). In structural DNA nanotechnology, E-tiling DNA nanotubes are evidenced to be homogeneous in diameter, and thus have potential in biomedical applications such as cellular transport and communication, transmembrane ion/molecule channeling, and drug delivery. Feng and Xiao 2023 summarized progress in defining the chiral indices and handedness of E-tiling DNA nanotubes by microscopic imaging, especially atomic force microscopy (AFM) imaging. Such a detailed understanding of the chiral structures of E-tiling DNA nanotubes should be helpful, on the one hand for engineering DNA nanostructures precisely, and, on the other, for realizing specific physicochemical properties and biological functions successfully.